Reaction: NDP-2,6-dideoxy-D-glycero-hex-2-enos-4-ulose <=> NDP-2-amino-4-oxo-2,6-dideoxy-D-galactose
KEGG reaction R11432

Equation:
NDP-2,6-dideoxy-D-glycero-hex-2-enos-4-ulose <=> NDP-2-amino-4-oxo-2,6-dideoxy-D-galactose

Compounds:
* NDP-2,6-dideoxy-D-glycero-hex-2-enos-4-ulose (C21316, C11H17O13P2R)
* NDP-2-amino-4-oxo-2,6-dideoxy-D-galactose (C21317, C11H20NO13P2R)

Substrate-product pairs:
* NDP-2,6-dideoxy-D-glycero-hex-2-enos-4-ulose / NDP-2-amino-4-oxo-2,6-dideoxy-D-galactose (RC03436)

Pathways:
* Biosynthesis of enediyne antibiotics (map01059)
* Biosynthesis of secondary metabolites (map01110)

Orthologs:
* aminotransferase (ncsC3, K21213)

Comment:
* proposed pathway
* unclear reaction
